Garira2019 - A coupled multiscale model to guide malaria control and elimination (BioModels MODEL2003190008)

This is a coupled multiscale mathematical model of malaria control and elimination containing four submodels: mosquito-to-human transmission of the malaria parasite, human-to-mosquito transmission of the malaria parasite, a within-mosquito malaria parasite population dynamics sub-model and a within-human malaria parasite population dynamics sub-model.

Model is encoded by Johannes and submitted to BioModels by Ahmad Zyoud.
Publication: A coupled multiscale model to guide malaria control and elimination. | Garira W, Mathebula D | Journal of theoretical biology , 5/ 2019 , Volume 475 , pages: 34-59 , PubMed ID: 31128139 | Modelling Health and Environmental Linkages Research Group (MHELRG), Department of Mathematics and Applied Mathematics, University of Venda, Private Bag X5050, Thohoyandou 0950, South Africa. Electronic address: [e-mail removed]. | In this paper, we share with the biomathematics community a new coupled multiscale model which has the potential to inform policy and guide malaria control and elimination. The formulation of this multiscale model is based on integrating four submodels which are: (i) a sub-model for the mosquito-to-human transmission of malaria parasite, (ii) a sub-model for the human-to-mosquito transmission of malaria parasite, (iii) a within-mosquito malaria parasite population dynamics sub-model and (iv) a within-human malaria parasite population dynamics sub-model. The integration of the four submodels is achieved by assuming that the transmission parameters of the sub-model for the mosquito-to-human transmission of malaria at the epidemiological scale are functions of the dependent variables of the within-mosquito sporozoite population dynamics while the transmission parameters of the sub-model for the human-to-mosquito transmission of malaria are functions of the dependent variables of the within-human gametocyte population dynamics. This establishes a unidirectionally coupled multiscale model where the within-human and within-mosquito submodels are unidirectionally coupled to the human-to-mosquito and mosquito-to-human submodels. A fast and slow time scale analysis is performed on this system. The result is a simple multiscale model which describes the mechanics of malaria transmission in terms of the major components of the complete malaria parasite life-cycle. This multiscale modelling approach may be found useful in guiding malaria control and elimination.

Format: SBML (L2V4)

Annotations: isDescribedBy (1 statement); PubMed 31128139; hasProperty (3 statements); Mathematical Modelling Ontology Ordinary differential equation model; NCIt Malaria; NCIt Transmission